HD-RAB8A-OPTN complex

Organism: Homo sapiens

Subunits
Huntingtin (HTT, UniProt P42858). May play a role in microtubule-mediated transport or vesicle function.
Optineurin (OPTN, UniProt Q96CV9). Plays an important role in the maintenance of the Golgi complex, in membrane trafficking, in exocytosis, through its interaction with myosin VI and Rab8. Links myosin VI to the Golgi complex and plays an important role in Golgi ribbon formation. Negatively regulates the induction of IFNB in response to RNA virus infection. Plays a neuroprotective role in the eye and optic nerve. Probably part of the TNF-alpha signaling pathway that can shift the equilibrium toward induction of cell death. May act by regulating membrane trafficking and cellular morphogenesis via a complex that contains Rab8 and hungtingtin (HD). Mediates the interaction of Rab8 with the probable GTPase-activating protein TBC1D17 during Rab8-mediated endocytic trafficking, such as of transferrin receptor (TFRC/TfR); regulates Rab8 recruitnment to tubules emanating from the endocytic recycling compartment. Autophagy receptor that interacts directly with both the cargo to become degraded and an autophagy modifier of the MAP1 LC3 family; targets ubiquitin-coated bacteria (xenophagy), such as cytoplasmic Salmonella enterica, and appears to function in the same pathway as SQSTM1 and CALCOCO2/NDP52. May constitute a cellular target for adenovirus E3 14.7, an inhibitor of TNF-alpha functions, thereby affecting cell death.
Ras-related protein Rab-8A (RAB8A, UniProt P61006). The small GTPases Rab are key regulators of intracellular membrane trafficking, from the formation of transport vesicles to their fusion with membranes. Rabs cycle between an inactive GDP-bound form and an active GTP-bound form that is able to recruit to membranes different sets of downstream effectors directly responsible for vesicle formation, movement, tethering and fusion. That Rab is involved in polarized vesicular trafficking and neurotransmitter release. Together with RAB11A, RAB3IP, the exocyst complex, PARD3, PRKCI, ANXA2, CDC42 and DNMBP promotes transcytosis of PODXL to the apical membrane initiation sites (AMIS), apical surface formation and lumenogenesis. Together with MYO5B and RAB11A participates in epithelial cell polarization. Plays an important role in ciliogenesis. Together with MICALL2, may also regulate adherens junction assembly. May play a role in insulin-induced transport to the plasma membrane of the glucose transporter GLUT4 and therefore play a role in glucose homeostasis.